Relations of Homo sapiens FIGN in Comparative Toxicogenomics Database, through Pathway Commons
Gene-to-gene relations here were derived automatically, often by joining two papers through a shared chemical. They need not mean that one gene acts on the other.

FIGN has its expression controlled by NOG [PMID 27188386].
FIGN has its state changed by AQP7 [PMID 11972053, 32406909]; AQP9 [PMID 11972053, 19341753, 32406909]; AS3MT [PMID 28537708, 32406909]; CTSL [PMID 23968587, 32406909]; GSTO1 [PMID 16930657, 32406909]; PNP [PMID 12928150, 19248796, 32406909]; SLCO1B1 [PMID 16479312, 32406909].
FIGN is affected by 17beta-estradiol [PMID 22574217]; Arsenic [PMID 25304211]; CGP 52608 [PMID 28238834]; N(alpha)-methyl-L-tryptophan [PMID 31054353]; N-methyl-4-phenylpyridinium [PMID 24810058]; aflatoxin B1 [PMID 21641981, 27153756]; all-trans-retinoic acid [PMID 21934132]; aristolochic acid A [PMID 33212167]; arsenite(3-) [PMID 32406909]; benzo[a]pyrene diol epoxide I [PMID 20382639]; bisphenol A [PMID 31601247]; butanal [PMID 26079696]; cadmium atom [PMID 35301059]; cisplatin [PMID 27392435]; copper(II) sulfate [PMID 19549813]; crocidolite asbestos [PMID 18687144]; cyclosporin A [PMID 20106945, 25562108, 27989131]; dorsomorphin [PMID 27188386]; fonofos [PMID 22847954]; formaldehyde [PMID 20655997]; melphalan [PMID 22363485]; methotrexate [PMID 24657277]; methylmercury chloride [PMID 28001369]; nickel atom [PMID 24768652, 25583101]; panobinostat [PMID 26733615].
FIGN is affected by paracetamol [PMID 21420995, 29067470, 33387578]; parathion [PMID 22847954]; pentanal [PMID 26079696]; potassium chromate [PMID 22714537]; quercetin [PMID 21632981]; rotenone [PMID 28374803, 29955902]; terbufos [PMID 22847954]; trichostatin A [PMID 24935251, 26272509, 27188386]; triclosan [PMID 30510588]; urethane [PMID 28818685]; valproic acid [PMID 28001369]; vorinostat [PMID 27188386].
FIGN is in a complex with G3BP1; RORA.